Reaction: GDPmannose:chitobiosyldiphosphodolichol beta-D-mannosyltransferase
KEGG reaction R04502

[Equation]
GDP-mannose + N,N'-Diacetylchitobiosyldiphosphodolichol <=> GDP + beta-D-Mannosyldiacetylchitobiosyldiphosphodolichol

[Compounds]
- GDP (C00035, C10H15N5O11P2)
- GDP-mannose (C00096, C16H25N5O16P2)
- N,N'-Diacetylchitobiosyldiphosphodolichol (C04537, C36H64N2O17P2(C5H8)n)
- beta-D-Mannosyldiacetylchitobiosyldiphosphodolichol (C05860, C42H74N2O22P2(C5H8)n)

[Substrate-product pairs]
- GDP / GDP-mannose (RC00005)
- N,N'-Diacetylchitobiosyldiphosphodolichol / beta-D-Mannosyldiacetylchitobiosyldiphosphodolichol (RC00049)

[Enzymes]
- chitobiosyldiphosphodolichol beta-mannosyltransferase (EC 2.4.1.142)

[Comment]
- Same as: R05972

[Cross-references]
- RHEA: 13868
